Pathway figure: Biotin biosynthetic pathway in plants and  microorganisms
Paper: An Embryo-Defective Mutant of Arabidopsis Disrupted in the Final  Step of Biotin Synthesis. David A. Patton, et al. Plant Physiol. 1998 Mar;116(3):935-946. PMC35095, Figure 1

Caption: Biotin biosynthetic pathway in plants and microorganisms. Letters correspond to cloned bio genes of E. coli. Numbers correspond to mutant bio genes of Arabidopsis. The immediate precursor of pimeloyl CoA appears to be pimelic acid in many but not all organisms.
